Organism: Homo sapiens
Source: CollecTRI2
Regulator class: candidate transcription cofactor
Content: signed links from curated resources and from text mining of abstracts (ExTRI2); counts in brackets are statements of an increase or a decrease

Activated targets (1):
- PRRT2 (proline rich transmembrane protein 2): ExTRI2; PMID 24114843

Repressed targets (2):
- CFTR (CF transmembrane conductance regulator): ExTRI2 (0 up, 5 down); PMID 35355508, 29503157
- ERG (ETS transcription factor ERG): ExTRI2; PMID 30401747

Targets with no sign in the literature, given a positive sign by the database's default rules (2):
- KCNH2 (potassium voltage-gated channel subfamily H member 2): ExTRI2; PMID 30401747
- TP53 (tumor protein p53): ExTRI2; PMID 23723074

Regulator: RFFL (ring finger and FYVE like domain containing E3 ubiquitin protein ligase)
